S-adenosylmethioninamine biosynthesis in Salmonella dublin (strain CT_02021853)

Class: Amine and polyamine biosynthesis

Sub-pathway: S-adenosylmethioninamine from S-adenosyl-L-methionine
Step 1 of 1: S-adenosylmethionine decarboxylase proenzyme, gene speD (SeD_A0180), UniProt B5FIB3, EC 4.1.1.50
  S-adenosyl-L-methionine + H(+) = S-adenosyl 3-(methylsulfanyl)propylamine + CO2 [RHEA:15981]
  Cofactors: pyruvate
  Function: Catalyzes the decarboxylation of S-adenosylmethionine to S-adenosylmethioninamine (dcAdoMet), the propylamine donor required for the synthesis of the polyamines spermine and spermidine from the diamine putrescine.
  Evidence for the pathway: by sequence model
